Pathway: IMP biosynthesis via de novo pathway
Organism: Haemophilus influenzae (strain ATCC 51907 / DSM 11121 / KW20 / Rd)

Class: Purine metabolism

Sub-pathway: N(1)-(5-phospho-D-ribosyl)glycinamide from 5-phospho-alpha-D-ribose 1-diphosphate
Step 1 of 2: Amidophosphoribosyltransferase, gene purF (HI_1207), UniProt P43854, EC 2.4.2.14
  5-phospho-beta-D-ribosylamine + L-glutamate + diphosphate = 5-phospho-alpha-D-ribose 1-diphosphate + L-glutamine + H2O [RHEA:14905]
  Cofactors: Mg(2+)
  Function: Catalyzes the formation of phosphoribosylamine from phosphoribosylpyrophosphate (PRPP) and glutamine.
  Evidence for the pathway: by sequence model
Step 2 of 2: Phosphoribosylamine--glycine ligase, gene purD (HI_0888), UniProt P43845, EC 6.3.4.13
  5-phospho-beta-D-ribosylamine + glycine + ATP = N(1)-(5-phospho-beta-D-ribosyl)glycinamide + ADP + phosphate + H(+) [RHEA:17453]
  Cofactors: Mg(2+), Mn(2+)
  Evidence for the pathway: by sequence model

Sub-pathway: N(2)-formyl-N(1)-(5-phospho-D-ribosyl)glycinamide from N(1)-(5-phospho-D-ribosyl)glycinamide (10-formyl THF route)
Step 1 of 1: Phosphoribosylglycinamide formyltransferase, gene purN (HI_1428), UniProt P43846, EC 2.1.2.2
  N(1)-(5-phospho-beta-D-ribosyl)glycinamide + (6R)-10-formyltetrahydrofolate = N(2)-formyl-N(1)-(5-phospho-beta-D-ribosyl)glycinamide + (6S)-5,6,7,8-tetrahydrofolate + H(+) [RHEA:15053]
  Function: Catalyzes the transfer of a formyl group from 10-formyltetrahydrofolate to 5-phospho-ribosyl-glycinamide (GAR), producing 5-phospho-ribosyl-N-formylglycinamide (FGAR) and tetrahydrofolate.
  Evidence for the pathway: by sequence model

Sub-pathway: 5-amino-1-(5-phospho-D-ribosyl)imidazole from N(2)-formyl-N(1)-(5-phospho-D-ribosyl)glycinamide
Step 1 of 2: Phosphoribosylformylglycinamidine synthase, gene purL (HI_0752), UniProt P43847, EC 6.3.5.3
  N(2)-formyl-N(1)-(5-phospho-beta-D-ribosyl)glycinamide + L-glutamine + ATP + H2O = 2-formamido-N(1)-(5-O-phospho-beta-D-ribosyl)acetamidine + L-glutamate + ADP + phosphate + H(+) [RHEA:17129]
  Location: Cytoplasm
  Function: Phosphoribosylformylglycinamidine synthase involved in the purines biosynthetic pathway. Catalyzes the ATP-dependent conversion of formylglycinamide ribonucleotide (FGAR) and glutamine to yield formylglycinamidine ribonucleotide (FGAM) and glutamate.
  Evidence for the pathway: by sequence model
Step 2 of 2: Phosphoribosylformylglycinamidine cyclo-ligase, gene purM (HI_1429), UniProt P43848, EC 6.3.3.1
  2-formamido-N(1)-(5-O-phospho-beta-D-ribosyl)acetamidine + ATP = 5-amino-1-(5-phospho-beta-D-ribosyl)imidazole + ADP + phosphate + H(+) [RHEA:23032]
  Location: Cytoplasm

Sub-pathway: 5-amino-1-(5-phospho-D-ribosyl)imidazole-4-carboxylate from 5-amino-1-(5-phospho-D-ribosyl)imidazole (N5-CAIR route)
Step 1 of 2: N5-carboxyaminoimidazole ribonucleotide synthase, gene purK (HI_1616), UniProt P43850, EC 6.3.4.18
  5-amino-1-(5-phospho-beta-D-ribosyl)imidazole + hydrogencarbonate + ATP = 5-carboxyamino-1-(5-phospho-D-ribosyl)imidazole + ADP + phosphate + 2 H(+) [RHEA:19317]
  Evidence for the pathway: by sequence model
Step 2 of 2: N5-carboxyaminoimidazole ribonucleotide mutase, gene purE (HI_1615), UniProt P43849, EC 5.4.99.18
  5-carboxyamino-1-(5-phospho-D-ribosyl)imidazole + H(+) = 5-amino-1-(5-phospho-D-ribosyl)imidazole-4-carboxylate [RHEA:13193]
  Evidence for the pathway: by sequence model

Sub-pathway: 5-amino-1-(5-phospho-D-ribosyl)imidazole-4-carboxamide from 5-amino-1-(5-phospho-D-ribosyl)imidazole-4-carboxylate
Step 1 of 2: Phosphoribosylaminoimidazole-succinocarboxamide synthase, gene purC (HI_1726), UniProt P43851, EC 6.3.2.6
  5-amino-1-(5-phospho-D-ribosyl)imidazole-4-carboxylate + L-aspartate + ATP = (2S)-2-[5-amino-1-(5-phospho-beta-D-ribosyl)imidazole-4-carboxamido]succinate + ADP + phosphate + 2 H(+) [RHEA:22628]
Step 2 of 2: Adenylosuccinate lyase, gene purB (HI_0639), UniProt P44797, EC 4.3.2.2
  N(6)-(1,2-dicarboxyethyl)-AMP => fumarate + AMP [RHEA:16853]
  (2S)-2-[5-amino-1-(5-phospho-beta-D-ribosyl)imidazole-4-carboxamido]succinate => 5-amino-1-(5-phospho-beta-D-ribosyl)imidazole-4-carboxamide + fumarate [RHEA:23920]
  Function: Catalyzes two reactions in de novo purine nucleotide biosynthesis. Catalyzes the breakdown of 5-aminoimidazole- (N-succinylocarboxamide) ribotide (SAICAR or 2-[5-amino-1-(5-phospho-beta-D-ribosyl)imidazole-4-carboxamido]succinate) to 5-aminoimidazole-4-carboxamide ribotide (AICAR or 5-amino-1-(5-phospho-beta-D-ribosyl)imidazole-4-carboxamide) and fumarate, and of adenylosuccinate (ADS or N(6)-(1,2-dicarboxyethyl)-AMP) to adenosine monophosphate (AMP) and fumarate.

Sub-pathway: 5-formamido-1-(5-phospho-D-ribosyl)imidazole-4-carboxamide from 5-amino-1-(5-phospho-D-ribosyl)imidazole-4-carboxamide (10-formyl THF route)
Step 1 of 1: Bifunctional purine biosynthesis protein PurH, gene purH (HI_0887), UniProt P43852, EC 2.1.2.3, 3.5.4.10
  (6R)-10-formyltetrahydrofolate + 5-amino-1-(5-phospho-beta-D-ribosyl)imidazole-4-carboxamide = 5-formamido-1-(5-phospho-D-ribosyl)imidazole-4-carboxamide + (6S)-5,6,7,8-tetrahydrofolate [RHEA:22192]
  IMP + H2O = 5-formamido-1-(5-phospho-D-ribosyl)imidazole-4-carboxamide [RHEA:18445]
  Evidence for the pathway: by sequence model

Sub-pathway: IMP from 5-formamido-1-(5-phospho-D-ribosyl)imidazole-4-carboxamide
Step 1 of 1: Bifunctional purine biosynthesis protein PurH, gene purH (HI_0887), UniProt P43852, EC 2.1.2.3, 3.5.4.10
  (6R)-10-formyltetrahydrofolate + 5-amino-1-(5-phospho-beta-D-ribosyl)imidazole-4-carboxamide = 5-formamido-1-(5-phospho-D-ribosyl)imidazole-4-carboxamide + (6S)-5,6,7,8-tetrahydrofolate [RHEA:22192]
  IMP + H2O = 5-formamido-1-(5-phospho-D-ribosyl)imidazole-4-carboxamide [RHEA:18445]
  Evidence for the pathway: by sequence model

Sub-pathway: formate from 10-formyl-5,6,7,8-tetrahydrofolate
Step 1 of 1: Formyltetrahydrofolate deformylase, gene purU (HI_1588), UniProt Q03432, EC 3.5.1.10
  (6R)-10-formyltetrahydrofolate + H2O = (6S)-5,6,7,8-tetrahydrofolate + formate + H(+) [RHEA:19833]
  Evidence for the pathway: by sequence model
